EC 7.6.2.4: ABC-type fatty-acyl-CoA transporter

Reaction catalysed:
- an acyl-CoA(out) + ATP + H2O = an acyl-CoA(in) + ADP + phosphate + H(+)
Other names: fatty-acyl-CoA-transporting ATPase
Comments:
- An ATP-binding cassette (ABC) type transporter, characterized by the presence of two similar ATP-binding domains/proteins and two integral membrane domains/proteins.
- Does not undergo phosphorylation during the transport process.
- An animal and yeast enzyme that transports fatty acyl CoA into and out of peroxisomes.
- In humans, it is associated with Zellweger's syndrome.
- Formerly EC 3.6.3.47.
Class: Translocases (EC 7.-.-.-) > Catalysing the translocation of other compounds (EC 7.6.-.-) > Linked to the hydrolysis of a nucleoside triphosphate (EC 7.6.2.-)
Rhea reactions: an acyl-CoA(out) + ATP + H2O = an acyl-CoA(in) + ADP + phosphate + H(+) (RHEA:15181)

Swiss-Prot proteins (2 in 2 organisms):
- Arabidopsis thaliana (Mouse-ear cress): ABCD1 (Q94FB9)
- Drosophila melanogaster (Fruit fly): Abcd1 (Q7JUN3)
